Organism: Mus musculus
Source: PhosphoSitePlus regulatory sites

Modified sites with a known effect (6):
- T30 phosphorylation: LHEIEVEtIPVETIE | function: molecular association, regulation; phosphorylation | process: transcription, induced; signaling pathway regulation | protein binding: CBX4 (disrupted) | PMID 22482732
- S120 phosphorylation: EVVGGDDsDGLRAED | function: molecular association, regulation | other binding: RNA (induced); RNA (disrupted) | PMID 28834756
- S184 phosphorylation: GKKSGKKsYLGGGAG | function: molecular association, regulation | other binding: RNA (disrupted) | PMID 28834756
- S365 phosphorylation: EGCGKRFsLDFNLRT | domain zf-C2H2 | function: molecular association, regulation; phosphorylation | process: transcription, induced; signaling pathway regulation | protein binding: CBX4 (disrupted) | PMID 22482732
- K392 acetylation: CPFDGCNkKFAQSTN | function: molecular association, regulation | process: transcription, induced | other binding: DNA (disrupted) | PMID 35024765
- K393 acetylation: PFDGCNKkFAQSTNL | function: molecular association, regulation | process: transcription, induced | other binding: DNA (disrupted) | PMID 35024765

Protein: Yy1 (YY1 transcription factor)
Protein type: C2H2-type zinc finger protein; Cell development/differentiation; Transcription factor
UniProt: Q00899
